MNXR177812: alpha-meroacyl-AMP transferase

Reaction: C52-alpha-meroacyl-adenylate + 2-carboxyhexacosanoyl-CoA = 2-carboxyl-cerotoyl-pks13 + alpha-meroacyl-pks13 + CoA + AMP
Not balanced or not checked.
Compounds:
- C52-alpha-meroacyl-adenylate (MNXM11195; metacycM:CPD1G-124), C62H111N5O8P, charge -1, SMILES CCCCCCCCCCCCCCCCCCC1CC1CCCCCCCCCCC1CC1CCCCCCCCCCCCCCCCCC(=O)OP(=O)([O-])OC[C@H]1O[C@@H](N2C=NC3=C(N)N=CN=C32)[C@H](O)[C@@H]1O
- 2-carboxyhexacosanoyl-CoA (MNXM5459; chebi:83578), C48H81N7O19P3S, charge -5, SMILES CCCCCCCCCCCCCCCCCCCCCCCCC(C(=O)[O-])C(=O)SCCNC(=O)CCNC(=O)[C@H](O)C(C)(C)COP(=O)([O-])OP(=O)([O-])OC[C@H]1O[C@@H](N2C=NC3=C2N=CN=C3N)[C@H](O)[C@@H]1OP(=O)([O-])[O-]
- 2-carboxyl-cerotoyl-pks13 (MNXM478731; seedM:cpd21913), C27H50O3*, charge -1, SMILES [*]C(=O)C(CCCCCCCCCCCCCCCCCCCCCCCC)C(=O)[O-]
- alpha-meroacyl-pks13 (MNXM491358; seedM:cpd28373), C52H99O*, charge 0, SMILES [*]C(=O)CCCCCCCCCCCCCCCCCC1CC1CCCCCCCCCCC1CC1CCCCCCCCCCCCCCCCCC
- CoA (MNXM727276; chebi:57287), C21H32N7O16P3S, charge -4, SMILES CC(C)(COP(=O)([O-])OP(=O)([O-])OC[C@H]1O[C@@H](N2C=NC3=C2N=CN=C3N)[C@H](O)[C@@H]1OP(=O)([O-])[O-])[C@@H](O)C(=O)NCCC(=O)NCCS
- AMP (MNXM728294; chebi:456215), C10H12N5O7P, charge -2, SMILES NC1=NC=NC2=C1N=CN2[C@@H]1O[C@H](COP(=O)([O-])[O-])[C@@H](O)[C@H]1O
EC numbers: 2.1.1.-

The same reaction in each source database:
- ModelSEED rxn26579 (alpha-meroacyl-AMP transferase; RXN1G-181.c): H+ + CPD1G-124 + 2-carboxyl-cerotoyl-CoA = CoA + AMP + 2-carboxyl-cerotoyl-pks13 + alpha-meroacyl-pks13
